Curated chemical-gene interactions, Comparative Toxicogenomics Database
Organism: Rattus norvegicus

The compound results in increased expression of protein:
- Becn1, Mtor, Sqstm1, Ulk1 (PMID 29518472)
- Cyp2b1, Cyp3a23-3a1 (PMID 23770461)

The compound results in increased expression of mRNA:
- Cyp2b1, Cyp3a23-3a1, Nr1i2, Nr1i3 (PMID 23770461)

The compound results in increased activity of protein:
- Cyp2b1, Cyp2b2 (PMID 15093247)

The compound results in increased cleavage of protein:
- Map1lc3b (PMID 29518472)

Interactions in context:
- 3-methyladenine inhibits the reaction [the compound results in increased expression of BECN1 protein] (PMID 29518472)
- Sirolimus promotes the reaction [the compound results in increased expression of BECN1 protein] (PMID 29518472)
- NR1I2 gene mutant form inhibits the reaction [the compound results in increased expression of CYP2B1 protein] (PMID 23770461)
- NR1I2 gene mutant form promotes the reaction [the compound results in increased expression of CYP2B1 mRNA] (PMID 23770461)
- NR1I3 gene mutant form inhibits the reaction [the compound results in increased expression of CYP2B1 mRNA] (PMID 23770461)
- NR1I3 gene mutant form inhibits the reaction [the compound results in increased expression of CYP2B1 protein] (PMID 23770461)
- Okadaic Acid inhibits the reaction [the compound results in increased expression of CYP2B1 mRNA] (PMID 23770461)
- Okadaic Acid inhibits the reaction [the compound results in increased expression of CYP2B1 protein] (PMID 23770461)
- NR1I2 gene mutant form promotes the reaction [the compound results in increased expression of CYP3A23-3A1 mRNA] (PMID 23770461)
- NR1I3 gene mutant form inhibits the reaction [the compound results in increased expression of CYP3A23-3A1 mRNA] (PMID 23770461)
- Okadaic Acid inhibits the reaction [the compound results in increased expression of CYP3A23-3A1 mRNA] (PMID 23770461)
- Okadaic Acid inhibits the reaction [the compound results in increased expression of CYP3A23-3A1 protein] (PMID 23770461)
- 3-methyladenine inhibits the reaction [the compound results in increased cleavage of MAP1LC3B protein] (PMID 29518472)
- Sirolimus promotes the reaction [the compound results in increased cleavage of MAP1LC3B protein] (PMID 29518472)
- Sirolimus inhibits the reaction [the compound results in increased expression of MTOR protein] (PMID 29518472)
- 3-methyladenine inhibits the reaction [the compound results in increased expression of SQSTM1 protein] (PMID 29518472)
- Sirolimus promotes the reaction [the compound results in increased expression of SQSTM1 protein] (PMID 29518472)
- 3-methyladenine inhibits the reaction [the compound results in increased expression of ULK1 protein] (PMID 29518472)
- Sirolimus promotes the reaction [the compound results in increased expression of ULK1 protein] (PMID 29518472)

Effects on cell and tissue processes:
- the compound results in increased negative regulation of autophagosome maturation, in Hepatocytes, Cell Line (PMID 29518472)
- [the compound results in increased negative regulation of autophagosome maturation] which results in decreased degradation of SQSTM1 protein, in Hepatocytes, Cell Line (PMID 29518472)
- 3-methyladenine inhibits the reaction [the compound results in increased negative regulation of autophagosome maturation], in Hepatocytes, Cell Line (PMID 29518472)
- 3-methyladenine inhibits the reaction [[the compound results in increased negative regulation of autophagosome maturation] which results in decreased degradation of SQSTM1 protein], in Hepatocytes, Cell Line (PMID 29518472)
- Sirolimus promotes the reaction [the compound results in increased negative regulation of autophagosome maturation], in Hepatocytes, Cell Line (PMID 29518472)
- Sirolimus promotes the reaction [[the compound results in increased negative regulation of autophagosome maturation] which results in decreased degradation of SQSTM1 protein], in Hepatocytes, Cell Line (PMID 29518472)
- the compound results in increased negative regulation of cell population proliferation, in Hepatocytes, Cell Line (PMID 29518472)
- 3-methyladenine inhibits the reaction [the compound results in increased negative regulation of cell population proliferation], in Hepatocytes, Cell Line (PMID 29518472)
- Sirolimus promotes the reaction [the compound results in increased negative regulation of cell population proliferation], in Hepatocytes, Cell Line (PMID 29518472)
- the compound results in increased positive regulation of apoptotic process, in Hepatocytes, Cell Line (PMID 29518472)
- 3-methyladenine inhibits the reaction [the compound results in increased positive regulation of apoptotic process], in Hepatocytes, Cell Line (PMID 29518472)
- Sirolimus promotes the reaction [the compound results in increased positive regulation of apoptotic process], in Hepatocytes, Cell Line (PMID 29518472)
- the compound results in increased positive regulation of autophagosome assembly, in Hepatocytes, Cell Line (PMID 29518472)
- 3-methyladenine inhibits the reaction [the compound results in increased positive regulation of autophagosome assembly], in Hepatocytes, Cell Line (PMID 29518472)
- Sirolimus promotes the reaction [the compound results in increased positive regulation of autophagosome assembly], in Hepatocytes, Cell Line (PMID 29518472)
- the compound results in increased positive regulation of reactive oxygen species biosynthetic process, in Hepatocytes, Cell Line (PMID 29518472)
- Sirolimus promotes the reaction [the compound results in increased positive regulation of reactive oxygen species biosynthetic process], in Hepatocytes, Cell Line (PMID 29518472)
- the compound results in increased positive regulation of superoxide dismutase activity, in Hepatocytes, Cell Line (PMID 29518472)
- Sirolimus inhibits the reaction [the compound results in increased positive regulation of superoxide dismutase activity], in Hepatocytes, Cell Line (PMID 29518472)

Compound: 2,4,4'-trichlorobiphenyl (MeSH C081766)
